MNXR171072: reaction in the MetaNetX namespace

Reaction: L-cysteinyl-[protein] (MNXM1089926) + ADP-beta-D-ribose (MNXM1104545) = S-(ADP-D-ribosyl)-L-cysteinyl-[protein] (MNXM1090930) + H2O (WATER)
Not balanced or not checked.

The same reaction in each source database:
- Rhea 58240: S-(ADP-D-ribosyl)-L-cysteinyl-[protein] + H2O = ADP-D-ribose + L-cysteinyl-[protein]
